Relations of Homo sapiens ZNF778 in Comparative Toxicogenomics Database, through Pathway Commons

ZNF778 is affected by 17beta-estradiol [PMID 31614463]; Copper [PMID 24690739]; Lactic Acid [PMID 30851411]; N(alpha)-methyl-L-tryptophan [PMID 31054353]; all-trans-retinoic acid [PMID 33167477]; aristolochic acid A [PMID 33212167]; bisphenol A [PMID 31601247]; disulfiram [PMID 24690739]; iron dichloride [PMID 35984750]; nickel sulfate [PMID 22714537]; potassium chromate [PMID 22714537]; trichostatin A [PMID 28542535].